Organism: Homo sapiens
Assembly: Heterodimer

Components:
KPNA6 (Importin subunit alpha-7, UniProt O60684), 1 copy
KPNB1 (Importin subunit beta-1, UniProt Q14974), 1 copy

Evidence: physical interaction evidence used in manual assertion (ECO:0000353); intact:EBI-13942480
References: PMID 10523667, PMID 26173234, PMID 20818336

Complex: Importin complex, KPNA6 variant
Complex Portal accession: CPX-1064
Also called: Karyopherin complex; IMA7-IMB1 complex; Importin complex alpha7-beta1

A nuclear import complex that functions as a nuclear import receptor for proteins containing a nuclear localisation signal (NLS). Subunit KPNA6 specifically and directly binds to substrates containing either a simple or bipartite NLS motif. Docking of the importin/substrate complex to the nuclear pore complex (NPC) is mediated by KPNB1. KPNB1 binds to nucleoporin FxFG repeats and the complex is subsequently translocated through the pore by an energy requiring, RAN-dependent mechanism. At the nucleoplasmic side of the NPC, RAN-GTP (P62826) binds to KPNB1, the three components separate and KPNA6 and KPNB1 are re-exported from the nucleus to the cytoplasm where GTP is hydrolysed. The directionality of nuclear import is thought to be conferred by an asymmetric distribution of the GTP- and GDP-bound forms of RAN between the cytoplasm and nucleus.

Properties: The N-terminal importin-beta-binding (IBB) domain of the alpha chain also contains the nuclear targeting signal. The beta chain interacts with RAN via its N-terminal HEAT domains and with the IBB domain of the alpha chain via its C-terminus. It probably binds the nuclear pore complex via several of its HEAT domains.

Gene Ontology: cytosol (GO:0005829); nucleoplasm (GO:0005654); protein import into nucleus (GO:0006606); nuclear import signal receptor activity (GO:0061608); NLS-dependent protein nuclear import complex (GO:0042564)